One subsystem of Richards2016 - Genome-scale metabolic reconstruction of Methanococcus maripaludis (iMR539) (BioModels BIOMD0000001099), a genome-scale metabolic model of Methanococcus maripaludis: 6 reactions and 6 genes.

1. Sedoheptulose-7-phosphate:D-glyceraldehyde-3-phosphate, EC 2.2.1.1
   Sedoheptulose7-phosphate + Glyceraldehyde3-phosphate ⇌ D-Xylulose5-phosphate + ribose-5-phosphate  (cytosol)
   Genes: MMP1113 or MMP1115

2. ATP:D-ribose-5-phosphate pyrophosphotransferase, EC 2.7.6.1
   ATP + ribose-5-phosphate ⇌ AMP + PRPP  (cytosol)
   Genes: MMP0410

3. D-Ribose-5-phosphate ketol-isomerase, EC 5.3.1.6
   ribose-5-phosphate ⇌ D-Ribulose5-phosphate  (cytosol)
   Genes: MMP1189

4. D-Ribulose-5-phosphate 3-epimerase, EC 5.1.3.1
   D-Ribulose5-phosphate ⇌ D-Xylulose5-phosphate  (cytosol)
   Genes: MMP1114

5. D-Fructose 6-phosphate:D-glyceraldehyde-3-phosphate glycolaldehyde, EC 2.2.1.1
   D-fructose-6-phosphate + Glyceraldehyde3-phosphate ⇌ D-Xylulose5-phosphate + D-Erythrose4-phosphate  (cytosol)
   Genes: MMP1113 or MMP1115

6. Sedoheptulose-7-phosphate:D-glyceraldehyde-3-phosphate, EC 2.2.1.2
   Sedoheptulose7-phosphate + Glyceraldehyde3-phosphate ⇌ D-fructose-6-phosphate + D-Erythrose4-phosphate  (cytosol)
   Genes: MMP1308

Genes: MMP1113, MMP1115, MMP1308, MMP1114, MMP0410, MMP1189

Subsystem: Pentose Phosphate Pathway